Other reactions (part 28 of 36)

ModelSEED model template for mycobacteria. Each reaction is followed by the functional roles that bring it into a model.

trans-methoxy-meroacyl-pks13 <=> trans-methoxy-meroacyl-pks13-ks (rxn26708; gapfilling)
cis-keto-meroacyl-pks13 <=> cis-keto-meroacyl-pks13-ks (rxn26709; gapfilling)
trans-keto-meroacyl-pks13 <=> trans-keto-meroacyl-pks13-ks (rxn26710; gapfilling)
NADPH + H+ + a cis-delta17-3-oxo-C36:1-[acp] <=> NADP + a cis-delta17-3-hydroxyC36:1-[acp] (rxn26711; gapfilling)
Malonyl-acyl-carrierprotein- + a cis,cis-delta17,29-C48:2-[acp] <=> CO2 + Holo-ACP-Synthases + a cis,cis-delta19,31-3-oxo-C50:2-[acp] (rxn26712; gapfilling)
a cis,cis-delta11,29-3-hydroxyC48:2-[acp] <=> H2O + a trans-delta2-cis,cis-delta11,29-C48:3-[acp] (rxn26713; gapfilling)
2-carboxyl-cerotoyl-pks13 + alpha-meroacyl-pks13-ks <=> CO2 + 3-oxo-C78-alpha-mycolate-pks13 (rxn26714; gapfilling)
2-carboxyl-cerotoyl-pks13 + cis-methoxy-meroacyl-pks13-ks <=> CO2 + 3-oxo-C85-cis-methoxy-mycolate-pks13 (rxn26715; gapfilling)
2-carboxyl-cerotoyl-pks13 + trans-methoxy-meroacyl-pks13-ks <=> CO2 + 3-oxo-C86-trans-methoxy-mycolate-pks13 (rxn26716; gapfilling)
Malonyl-acyl-carrierprotein- + a cis,cis-delta5,17-C36:2-[acp] <=> CO2 + Holo-ACP-Synthases + a cis,cis-delta7,19-3-oxo-C38:2-[acp] (rxn26717; gapfilling)
2-carboxyl-cerotoyl-pks13 + cis-keto-meroacyl-pks13-ks <=> CO2 + 3-oxo-C86-cis-keto-mycolate-pks13 (rxn26718; gapfilling)
2-carboxyl-cerotoyl-pks13 + trans-keto-meroacyl-pks13-ks <=> CO2 + 3-oxo-C87-trans-keto-mycolate-pks13 (rxn26719; gapfilling)
a cis-delta17-3-hydroxyC36:1-[acp] <=> H2O + a trans-delta2-cis-delta17-C36:2-[acp] (rxn26720; gapfilling)
NADH + H+ + a trans-delta2-cis,cis-delta11,29-C48:3-[acp] <=> NAD + a cis,cis-delta11,29-C48:2-[acp] (rxn26721; gapfilling)
Malonyl-acyl-carrierprotein- + a cis,cis-delta15,33-C52:2-[acp] <=> CO2 + Holo-ACP-Synthases + a cis,cis-delta17,35-3-oxo-C54:2-[acp] (rxn26722; gapfilling)
NADPH + H+ + a cis,cis-delta19,31-3-oxo-C50:2-[acp] <=> NADP + a cis,cis-delta19,31-3-hydroxyC50:2-[acp] (rxn26723; gapfilling)
NADH + H+ + a trans-delta2-cis-delta17-C36:2-[acp] <=> NAD + a cis-delta17-C36:1-[acp] (rxn26724; gapfilling)
H+ + CPD1G-204 + 2-carboxyl-cerotoyl-CoA <=> CoA + AMP + 2-carboxyl-cerotoyl-pks13 + cis-methoxy-meroacyl-pks13 (rxn26725; gapfilling)
CPD3DJ-82 <=> 2 H+ + Ceramides (rxn26726; gapfilling)
Sphinganine + Fatty-Acyl-CoA <=> CoA + H+ + CPD3DJ-82 (rxn26727; gapfilling)
H+ + 5-HTP => CO2 + Serotonin (rxn26729; gapfilling)
H2O + UDPglucuronate => UDP + H+ + GLUCURONATE (rxn26730; gapfilling)
S-Adenosyl-L-methionine + 2-hexaprenyl-3-methyl-5-hydroxy-6-methoxy-1,4-benzoquinol => S-Adenosyl-homocysteine + H+ + Ubiquinol-6 (rxn26731; gapfilling)
Ubiquinol-6 + Acceptor <=> Ubiquinone-6 + Donor-H2 (rxn26733; gapfilling)
NADPH + O2 + H+ + 2-Hexaprenyl-6-methoxyphenol => H2O + NADP + 2-methoxy-6-all trans-hexaprenyl-2-methoxy-1,4-benzoquinol (rxn26734; gapfilling)
3-Keto-4-methylzymosterol + Donor-H2 <=> 4-methylzymosterol + Acceptor (rxn26741; gapfilling)
Alpha-hydroxyphytoceramides + Inositol-Phosphates <=> IPC (rxn26748; gapfilling)
GDP-mannose + IPC <=> GDP + MIPC (rxn26749; gapfilling)
H2O + M(IP)2C => H+ + Inositol-Phosphates + MIPC (rxn26750; gapfilling)
O2 + 2-hexaprenyl-3-methyl-6-methoxy-1,4-benzoquinol + Donor-H2 <=> H2O + 2-hexaprenyl-3-methyl-5-hydroxy-6-methoxy-1,4-benzoquinol + Acceptor (rxn26751; gapfilling)
UDP + H+ + tetrahydrobiopterin-glucoside => TETRA-H-BIOPTERIN + UDP-GLUCOSE (rxn26752; gapfilling)
ATP + L-Aspartate + ASN-tRNAs <=> PPi + AMP + H+ + L-aspartyl-tRNAAsn (rxn26753; gapfilling)
CDP-N-methylethanolamine + 1,2-Diacyl-sn-glycerol <=> CMP + H+ + CPD-405 (rxn26756; gapfilling)
L-Gulose => 2 H+ + L-Gulonolactone (rxn26757; gapfilling)
L-Gulonolactone => L-Ascorbate + 3 H+ (rxn26758; gapfilling)
D-Mannose1-phosphate + GDP-L-galactose <=> GDP-mannose + alpha-L-galactose-1-phosphate (rxn26759; gapfilling)
Glucose-1-phosphate + GDP-L-galactose <=> GDP-glucose + alpha-L-galactose-1-phosphate (rxn26760; gapfilling)
GDP-glucose <=> GDP-mannose (rxn26761; gapfilling)
S-Adenosyl-L-methionine + CPD-160 <=> S-Adenosyl-homocysteine + H+ + Lecithin (rxn26762; gapfilling)
CTP + H+ + Phosphodimethylethanolamine <=> PPi + CDP-N-dimethylethanolamine (rxn26772; gapfilling)
1,2-Diacyl-sn-glycerol + CDP-N-dimethylethanolamine <=> CMP + H+ + CPD-160 (rxn26773; gapfilling)
H2O + L-Gulose 1-phosphate <=> Phosphate + L-Gulose (rxn26775; gapfilling)
H2O2 + Ethanol => 2 H2O + Acetaldehyde (rxn26776; gapfilling)
H2O + Nicotine => Formaldehyde + 2 H+ + Nornicotine (rxn26778; gapfilling)
NADPH + O2 + H+ + 4,4-dimethyl-14alpha-hydroxymethyl-5alpha-cholesta-8-en-3beta-ol => 2 H2O + NADP + 4,4-dimethyl-14alpha-formyl-5alpha-cholesta-8-en-3beta-ol (rxn26784; gapfilling)
NADPH + O2 + 4,4-dimethyl-14alpha-formyl-5alpha-cholesta-8-en-3beta-ol => H2O + NADP + Formate + 4,4-dimethyl-5-alpha-cholesta-8,14-dien-3-beta-ol (rxn26786; gapfilling)
NADPH + H+ + 4,4-dimethyl-5-alpha-cholesta-8,14-dien-3-beta-ol <=> NADP + 4,4-Dimethyl-5alpha-cholesta-8-en-3beta-ol (rxn26788; gapfilling)
2 H+ + 4-(3-pyridyl)-3-butenoate <=> 4-(3-pyridyl)-butanoate (rxn26792; gapfilling)
4-(3-pyridyl)-butanoate <=> 2-(3-pyridyl)acetic acid (rxn26793; gapfilling)
O2 + Nicotine + Reduced-Flavoproteins <=> H2O + H+ + 2'-hydroxynicotine + Oxidized-Flavoproteins (rxn26794; gapfilling)
O2 + H+ + 4,4-Dimethyl-5alpha-cholesta-8-en-3beta-ol + NADH-P-OR-NOP <=> H2O + 4alpha-hydroxymethyl-4beta-methyl-5alpha-cholesta-8-en-3beta-ol + NAD-P-OR-NOP (rxn26797; gapfilling)
O2 + H+ + 4alpha-hydroxymethyl-4beta-methyl-5alpha-cholesta-8-en-3beta-ol + NADH-P-OR-NOP <=> 2 H2O + 4alpha-formyl-4beta-methyl-5alpha-cholesta-8-en-3beta-ol + NAD-P-OR-NOP (rxn26806; gapfilling)
O2 + 4alpha-formyl-4beta-methyl-5alpha-cholesta-8-en-3beta-ol + NADH-P-OR-NOP <=> H2O + 4alpha-carboxy-4beta-methyl-5alpha-cholesta-8-en-3beta-ol + NAD-P-OR-NOP (rxn26827; gapfilling)
4alpha-carboxy-4beta-methyl-5alpha-cholesta-8-en-3beta-ol + NAD-P-OR-NOP <=> CO2 + 4alpha-methyl-5alpha-cholesta-8-en-3-one + NADH-P-OR-NOP (rxn26837; gapfilling)
O2 + Bupropion + Reduced-Flavoproteins <=> H2O + H+ + hydroxybupropion + Oxidized-Flavoproteins (rxn26840; gapfilling)
Bupropion => 3-chlorobenzoate (rxn26844; gapfilling)
NADPH + H+ + 4alpha-methyl-5alpha-cholesta-8-en-3-one <=> NADP + 4alpha-methyl-cholesta-8-enol (rxn26846; gapfilling)
NADPH + O2 + H+ + Ethanol => 2 H2O + NADP + Acetaldehyde (rxn26848; gapfilling)
O2 + H+ + 4alpha-methyl-cholesta-8-enol + NADH-P-OR-NOP <=> H2O + 4alpha-hydroxymethyl-5alpha-cholesta-8-en-3beta-ol + NAD-P-OR-NOP (rxn26850; gapfilling)
O2 + H+ + 4alpha-hydroxymethyl-5alpha-cholesta-8-en-3beta-ol + NADH-P-OR-NOP <=> 2 H2O + 4alpha-formyl-5alpha-cholesta-8-en-3beta-ol + NAD-P-OR-NOP (rxn26859; gapfilling)
O2 + 4alpha-formyl-5alpha-cholesta-8-en-3beta-ol + NADH-P-OR-NOP <=> H2O + 4alpha-carboxy-5alpha-cholesta-8-en-3beta-ol + NAD-P-OR-NOP (rxn26868; gapfilling)
4alpha-carboxy-5alpha-cholesta-8-en-3beta-ol + NAD-P-OR-NOP <=> CO2 + 5alpha-cholesta-8-en-3-one + NADH-P-OR-NOP (rxn26877; gapfilling)
NADPH + H+ + 5alpha-cholesta-8-en-3-one <=> NADP + Zymostenol (rxn26880; gapfilling)
O2 + H+ + 5alpha-Cholesta-7,24-dien-3beta-ol + NADH-P-OR-NOP <=> 2 H2O + 7-Dehydrodesmosterol + NAD-P-OR-NOP (rxn26882; gapfilling)
NADP + Desmosterol <=> NADPH + H+ + 7-Dehydrodesmosterol (rxn26888; gapfilling)
NADPH + O2 + H+ + 4,4-dimethyl-14alpha-hydroxymethyl-5alpha-cholesta-8,24-dien-3beta-ol => 2 H2O + NADP + 4,4-dimethyl-14alpha-formyl-5alpha-cholesta-8,24-dien-3beta-ol (rxn26894; gapfilling)
NADPH + O2 + 4,4-dimethyl-14alpha-formyl-5alpha-cholesta-8,24-dien-3beta-ol => H2O + NADP + Formate + 4,4-Dimethyl-5alpha-cholesta-8,14,24-trien-3beta-ol (rxn26896; gapfilling)
O2 + H+ + 4alpha-hydroxymethyl-4beta-methyl-5alpha-cholesta-8,24-dien-3beta-ol + NADH-P-OR-NOP <=> 2 H2O + 4alpha-formyl-4beta-methyl-5alpha-cholesta-8,24-dien-3beta-ol + NAD-P-OR-NOP (rxn26908; gapfilling)
NADPH + O2 + H+ + 4alpha-hydroxymethyl-4beta-methyl-5alpha-cholesta-8,24-dien-3beta-ol => 2 H2O + NADP + 4alpha-formyl-4beta-methyl-5alpha-cholesta-8,24-dien-3beta-ol (rxn26909; gapfilling)
O2 + 4alpha-formyl-4beta-methyl-5alpha-cholesta-8,24-dien-3beta-ol + NADH-P-OR-NOP <=> H2O + 4alpha-Methylzymosterol-4-carboxylate + NAD-P-OR-NOP (rxn26917; gapfilling)
NADPH + O2 + 4alpha-formyl-4beta-methyl-5alpha-cholesta-8,24-dien-3beta-ol => H2O + NADP + 4alpha-Methylzymosterol-4-carboxylate (rxn26918; gapfilling)
4alpha-Methylzymosterol-4-carboxylate + NAD-P-OR-NOP <=> CO2 + 3-Keto-4-methylzymosterol + NADH-P-OR-NOP (rxn26926; gapfilling)
NAD + 4alpha-Methylzymosterol-4-carboxylate => NADH + CO2 + 3-Keto-4-methylzymosterol (rxn26927; gapfilling)
O2 + H+ + 4-methylzymosterol + NADH-P-OR-NOP <=> H2O + 4alpha-hydroxymethyl-5alpha-cholesta-8,24-dien-3beta-ol + NAD-P-OR-NOP (rxn26932; gapfilling)
NADPH + O2 + H+ + 4-methylzymosterol => H2O + NADP + 4alpha-hydroxymethyl-5alpha-cholesta-8,24-dien-3beta-ol (rxn26933; gapfilling)
O2 + H+ + 4alpha-hydroxymethyl-5alpha-cholesta-8,24-dien-3beta-ol + NADH-P-OR-NOP <=> 2 H2O + 4alpha-formyl-5alpha-cholesta-8,24-dien-3beta-ol + NAD-P-OR-NOP (rxn26941; gapfilling)
NADPH + O2 + H+ + 4alpha-hydroxymethyl-5alpha-cholesta-8,24-dien-3beta-ol => 2 H2O + NADP + 4alpha-formyl-5alpha-cholesta-8,24-dien-3beta-ol (rxn26942; gapfilling)
O2 + 4alpha-formyl-5alpha-cholesta-8,24-dien-3beta-ol + NADH-P-OR-NOP <=> H2O + 4alpha-carboxy-5alpha-cholesta-8,24-dien-3beta-ol + NAD-P-OR-NOP (rxn26950; gapfilling)
NADPH + O2 + 4alpha-formyl-5alpha-cholesta-8,24-dien-3beta-ol => H2O + NADP + 4alpha-carboxy-5alpha-cholesta-8,24-dien-3beta-ol (rxn26951; gapfilling)
4alpha-carboxy-5alpha-cholesta-8,24-dien-3beta-ol + NAD-P-OR-NOP <=> CO2 + 5alpha-cholesta-8,24-dien-3-one + NADH-P-OR-NOP (rxn26959; gapfilling)
NADP + 4alpha-carboxy-5alpha-cholesta-8,24-dien-3beta-ol => NADPH + CO2 + 5alpha-cholesta-8,24-dien-3-one (rxn26960; gapfilling)
NAD + 4alpha-carboxy-5alpha-cholesta-8,24-dien-3beta-ol => NADH + CO2 + 5alpha-cholesta-8,24-dien-3-one (rxn26961; gapfilling)
NADPH + H+ + 5alpha-cholesta-8,24-dien-3-one <=> NADP + Zymosterol (rxn26965; gapfilling)
NADPH + O2 + H+ + 20alpha,22beta-Dihydroxycholesterol => 2 H2O + NADP + Pregnenolone + Isohexanal (rxn26970; gapfilling)
NADPH + O2 + H+ + Pregnenolone => H2O + NADP + 17alpha-Hydroxypregnenolone (rxn26971; gapfilling)
2 NADPH + O2 + 2 H+ + 17alpha-Hydroxypregnenolone => 2 H2O + 2 NADP + Acetaldehyde + DHA (rxn26972; gapfilling)
O2 + Androstenedione + Reduced-Flavoproteins <=> H2O + H+ + 19-Hydroxyandrostenedione + Oxidized-Flavoproteins (rxn26974; gapfilling)
O2 + 19-Hydroxyandrostenedione + Reduced-Flavoproteins <=> 2 H2O + H+ + 19-Oxoandrostendione + Oxidized-Flavoproteins (rxn26975; gapfilling)
O2 + 19-Oxoandrostendione + Reduced-Flavoproteins <=> H2O + Formate + 2 H+ + Estrone + Oxidized-Flavoproteins (rxn26976; gapfilling)
NAD + 17alpha-Hydroxypregnenolone <=> NADH + H+ + pregn-5-ene-3,20-dione-17-ol (rxn26980; gapfilling)
pregn-5-ene-3,20-dione-17-ol <=> 17alpha-Hydroxyprogesterone (rxn26981; gapfilling)
NAD + Pregnenolone <=> NADH + H+ + pregn-5-ene-3,20-dione (rxn26982; gapfilling)
pregn-5-ene-3,20-dione <=> Progesterone (rxn26983; gapfilling)
NADPH + O2 + H+ + Progesterone => H2O + NADP + 17alpha-Hydroxyprogesterone (rxn26984; gapfilling)
NADPH + O2 + H+ + 17alpha-Hydroxyprogesterone => H2O + NADP + Cortodoxone (rxn26985; gapfilling)
NADPH + O2 + H+ + Cortodoxone => H2O + NADP + Cortisol (rxn26986; gapfilling)
NADPH + O2 + H+ + Progesterone => H2O + NADP + DOC (rxn26987; gapfilling)
NADPH + O2 + H+ + DOC => H2O + NADP + Corticosterone (rxn26988; gapfilling)
NADPH + O2 + H+ + Corticosterone => H2O + NADP + 18-Hydroxycorticosterone (rxn26989; gapfilling)
NADPH + O2 + H+ + 18-Hydroxycorticosterone => 2 H2O + NADP + Aldosterone (rxn26990; gapfilling)
Nicotine + Reduced-Flavoproteins <=> 5 H+ + (S)-1-(methylene-11C)-2-(3-pyridinyl)pyrrolidinium + Oxidized-Flavoproteins (rxn26993; gapfilling)
NADPH + O2 + Nicotine <=> H2O + NADP + nicotine N'-oxide (rxn26996; gapfilling)
S-Adenosyl-L-methionine + Nicotine <=> S-Adenosyl-homocysteine + N-methylnicotinium ion (rxn26997; gapfilling)
UDPglucuronate + Nicotine <=> UDP + H+ + nicotine-glucuronide (rxn26998; gapfilling)
UDP-N-acetylglucosamine + L-Malate <=> UDP + H+ + GlcNAc-Mal (rxn27003; gapfilling)
H2O + GlcNAc-Mal <=> Acetate + GlcN-Mal (rxn27004; gapfilling)
L-Cysteine + GlcN-Mal <=> H2O + BSH (rxn27005; gapfilling)
L-Malate + Menaquinones <=> Oxaloacetate + Menaquinols (rxn27006; gapfilling)
NADPH + O2 + H+ + 1-deoxypentalenate => H2O + NADP + pentalenate (rxn27008; gapfilling)
H2O + alpha-L-galactose-1-phosphate <=> Phosphate + beta-L-galactose (rxn27010; gapfilling)
2 NADPH + 2 H+ + VERY-LONG-CHAIN-FATTY-ACYL-COA <=> 2 NADP + CoA + Very-Long-Chain-Alcohols (rxn27019; gapfilling)
Fatty-Acyl-CoA + Very-Long-Chain-Alcohols <=> CoA + Wax-Esters (rxn27027; gapfilling)
NAD + Glycine + L-Cysteine => 3 H2O + L-Alanine + Nicotinamide + 2-carboxylate-4-methyl-5-beta-(ethyl adenosine 5-diphosphate) thiazole (rxn27029; gapfilling)
H2O + 2-carboxylate-4-methyl-5-beta-(ethyl adenosine 5-diphosphate) thiazole => CO2 + AMP + H+ + 4-Methyl-5--2-phosphoethyl-thiazole (rxn27030; gapfilling)
NADPH + O2 + H+ + L-Cysteine + 5-Methylthiopentanaldoxime => 2 H2O + NADP + S-5-methylthiopentylhydroximoyl-L-cysteine (rxn27036; gapfilling)
NADPH + O2 + H+ + L-Cysteine + 6-Methylthiohexanaldoxime => 2 H2O + NADP + S-6-methylthiohexylhydroximoyl-L-cysteine (rxn27037; gapfilling)
NADPH + O2 + H+ + L-Cysteine + 7-Methylthioheptanaldoxime => 2 H2O + NADP + S-7-methylthioheptylhydroximoyl-L-cysteine (rxn27038; gapfilling)
NADPH + O2 + H+ + L-Cysteine + 8-Methylthiooctanaldoxime => 2 H2O + NADP + S-8-methylthiooctylhydroximoyl-L-cysteine (rxn27039; gapfilling)
NADPH + O2 + H+ + L-Cysteine + 9-Methylthiononanaldoxime => 2 H2O + NADP + S-9-methylthiononylhydroximoyl-L-cysteine (rxn27040; gapfilling)
H2O + S-5-methylthiopentylhydroximoyl-L-cysteine => NH3 + Pyruvate + H+ + 5-methylthiopentylhydroximate (rxn27041; gapfilling)
H2O + S-6-methylthiohexylhydroximoyl-L-cysteine => NH3 + Pyruvate + H+ + 6-methylthiohexylhydroximate (rxn27042; gapfilling)
H2O + S-7-methylthioheptylhydroximoyl-L-cysteine => NH3 + Pyruvate + H+ + 7-methylthioheptylhydroximate (rxn27043; gapfilling)
H2O + S-8-methylthiooctylhydroximoyl-L-cysteine => NH3 + Pyruvate + H+ + 8-methylthiooctylhydroximate (rxn27044; gapfilling)
H2O + S-9-methylthiononylhydroximoyl-L-cysteine => NH3 + Pyruvate + H+ + 9-methylthiononylhydroximate (rxn27045; gapfilling)
5-methylthiopentylhydroximate + UDP-GLUCOSE => UDP + 4-Methylthiobutyl-desulfoglucosinolate (rxn27046; gapfilling)
6-methylthiohexylhydroximate + UDP-GLUCOSE => UDP + 5-methylthiopentyldesulfoglucosinolate (rxn27048; gapfilling)
7-methylthioheptylhydroximate + UDP-GLUCOSE => UDP + 6-methylthiohexyldesulfoglucosinolate (rxn27050; gapfilling)
8-methylthiooctylhydroximate + UDP-GLUCOSE => UDP + 7-methylthioheptyldesulfoglucosinolate (rxn27052; gapfilling)
9-methylthiononylhydroximate + UDP-GLUCOSE => UDP + 8-methylthiooctyldesulfoglucosinolate (rxn27054; gapfilling)
3-phosphoadenylylsulfate + 7-methylthioheptyldesulfoglucosinolate => Adenosine 3-5-bisphosphate + H+ + 7-Methylthioheptyl glucosinolate (rxn27058; gapfilling)
3-phosphoadenylylsulfate + 8-methylthiooctyldesulfoglucosinolate => Adenosine 3-5-bisphosphate + H+ + 8-Methylthiooctyl glucosinolate (rxn27059; gapfilling)
7-Methylthioheptyl glucosinolate <=> 7-methylsulfinylheptyl glucosinolate (rxn27063; gapfilling)
8-Methylthiooctyl glucosinolate <=> Glucohirsutin (rxn27064; gapfilling)
Glucoraphanin <=> 4-hydroxybutylglucosinolate (rxn27065; gapfilling)
O2 + Glucoraphanin <=> H+ + Gluconapin + methanesulfonate (rxn27066; gapfilling)
O2 + Gluconapin + Donor-H2 <=> H2O + Acceptor + 2-hydroxy-3-butenylglucosinolate (rxn27067; gapfilling)
indol-3-ylacetothiohydroxamate-O-sulfonate <=> Sulfate + indol-3-ylmethylisothiocyanate (rxn27074; gapfilling)
3-Indoleacetonitrile => indol-3-ylacetothiohydroxamate-O-sulfonate (rxn27075; gapfilling)
GSH + 4-methoxy-3-indolylmethylisothiocyanate <=> H+ + 4-methoxy-3-indolylmethylisothiocyanate-glutathione (rxn27085; gapfilling)
2 H2O + 4-methoxy-3-indolylmethylisothiocyanate-glutathione <=> L-Glutamate + Glycine + 2-thioxo1,3-thiazolidine-4-carboxylate + 4-methoxy-3-indolylmethylamine (rxn27086; gapfilling)
GSH + indol-3-ylmethylisothiocyanate <=> H+ + indol-3-ylmethylisothiocyanate-glutathione (rxn27087; gapfilling)
2 H2O + indol-3-ylmethylisothiocyanate-glutathione <=> L-Glutamate + Glycine + 3-aminomethylindole + 2-thioxo1,3-thiazolidine-4-carboxylate (rxn27088; gapfilling)
H2O + Methyl salicylate <=> H+ + Methanol + SALC (rxn27089; gapfilling)
O2 + S-2-Hydroxyacids1 <=> H2O2 + H+ + 2-Oxo-carboxylates (rxn27094; gapfilling)
H2O + Sarcosine + ETF-Oxidized <=> Glycine + Formaldehyde + ETF-Reduced (rxn27099; gapfilling)
O2 + Secondary-Alcohols <=> H2O2 + LONG-CHAIN-KETONE (rxn27102; gapfilling)
Selenocysteine + Donor-H2 <=> L-Alanine + H+ + Selenide + Acceptor (rxn27103; gapfilling)
ATP + L-Serine + SER-tRNAs <=> PPi + AMP + 2 H+ + Charged-SER-tRNAs (rxn27105; gapfilling)
Shikimate + Quinones <=> 3-Dehydroshikimate + Reduced-Quinones (rxn27111; gapfilling)
Sinapate + UDP-GLUCOSE => UDP + 1-O-Sinapoyl-beta-D-glucose (rxn27204; gapfilling)
H2O + D-glucitol 6-phosphate <=> Phosphate + Sorbitol (rxn27205; gapfilling)
L-Sorbose + Acceptor <=> 5-Dehydro-D-fructose + Donor-H2 (rxn27206; gapfilling)
2 Sulfate + 11 H+ + 8 e- <=> 5 H2O + H2S2O3 (rxn27207; gapfilling)
H2O + Spermidine + Acceptor <=> 4-Aminobutanal + 1,3-Propanediamine + Donor-H2 (rxn27209; gapfilling)
Sphingoid + ACYL-COA <=> CoA + H+ + Ceramides (rxn27212; gapfilling)
3-oxo-D5-steroids <=> 3-Oxo-Delta-4-Steroids (rxn27218; gapfilling)
H2O + Steryl-Esters <=> Fatty-Acids + Sterols (rxn27219; gapfilling)
Sterols + UDP-GLUCOSE <=> UDP + H+ + O-Glucosylsterols (rxn27220; gapfilling)
Cholesterol + ACYL-COA <=> CoA + Cholesterol-esters (rxn27222; gapfilling)
Succinate + Ubiquinones <=> Fumarate + Ubiquinols (rxn27229; gapfilling)
beta-D-Fructose 6-phosphate + UDP-GLUCOSE <=> UDP + H+ + 6-Phosphosucrose (rxn27254; gapfilling)
Phosphate + Sucrose => Glucose-1-phosphate + beta-D-Fructose (rxn27255; gapfilling)
UDP-GLUCOSE + beta-D-Fructose <=> UDP + H+ + Sucrose (rxn27256; gapfilling)
H2O + Sugar-Phosphate <=> Phosphate + Sugar (rxn27258; gapfilling)
3 H2O + 4 Fe+3 + S-Sulfanylglutathione <=> GSH + 5 H+ + Sulfite + 4 Fe+2 (rxn27261; gapfilling)
H2O + Sulfite + 2 Cytochromes-C-Oxidized => Sulfate + 3 H+ + 2 Cytochromes-C-Reduced (rxn27263; gapfilling)
3 H2O + H2S + 6 Oxidized-ferredoxins => 6 H+ + Sulfite + 6 Reduced-ferredoxins (rxn27266; gapfilling)
3 H2O + H2S + Acceptor <=> 6 H+ + Sulfite + Donor-H2 (rxn27267; gapfilling)
GSH + S <=> S-Sulfanylglutathione (rxn27268; gapfilling)
H2O + Taurine + Acceptor <=> NH3 + H+ + Sulfoacetaldehyde + Donor-H2 (rxn27274; gapfilling)
NADH + O2 + H+ + Toluate => H2O + NAD + 4-carboxybenzyl alcohol (rxn27277; gapfilling)
S-Adenosyl-L-methionine + Formate-acetyltransferase-glycine + Reduced-flavodoxins <=> L-Methionine + H+ + 5'-Deoxyadenosine + Flavodoxins-Semiquinones + Formate-acetyltrans-glycine-radical (rxn27281; gapfilling)
Teichoic-P-Gro + UDP-GLUCOSE <=> UDP + H+ + Teichoic-P-Gro-Glc (rxn27284; gapfilling)
Peptidoglycans + Teichoic-P-Gro-Glc <=> di-trans,poly-cis-Undecaprenyl phosphate + Teichoic-peptidoglycan (rxn27285; gapfilling)
1-deoxy-D-xylulose5-phosphate + Iminoglycine + Thiocarboxyadenylated-ThiS-Proteins <=> 2 H2O + H+ + 2-[(2R,5Z)-2-Carboxy-4-methylthiazol-5(2H)-ylidene]ethyl phosphate + Thi-S (rxn27289; gapfilling)
H2O + Saturated-Fatty-Acyl-CoA <=> CoA + H+ + CPD66-39 (rxn27290; gapfilling)
S-Adenosyl-L-methionine + Thiols <=> S-Adenosyl-homocysteine + H+ + Methyl-thioethers (rxn27315; gapfilling)
3-phosphoadenylylsulfate + Thiols <=> Adenosine 3-5-bisphosphate + H+ + S-Alkyl thiosulfate (rxn27316; gapfilling)
NADPH + H+ + Ox-Thioredoxin => NADP + Red-Thioredoxin (rxn27318; gapfilling)
2 H+ + 2 e- + Ox-Thioredoxin <=> Red-Thioredoxin (rxn27319; gapfilling)
2 H2S2O3 + 2 Cytochromes-C-Oxidized <=> 2 H+ + Tetrathionate + 2 Cytochromes-C-Reduced (rxn27320; gapfilling)
HCN + H2S2O3 <=> H+ + Sulfite + Thiocyanate (rxn27322; gapfilling)
ATP + L-Threonine + THR-tRNAs <=> PPi + AMP + 2 H+ + Charged-THR-tRNAs (rxn27324; gapfilling)
Phosphate + Thymidine <=> Thymine + DEOXY-RIBOSE-1P (rxn27328; gapfilling)
NAD + ACYL-COA <=> NADH + H+ + TRANS-D2-ENOYL-COA (rxn27338; gapfilling)
trans-L-3-Hydroxyproline => H2O + H+ + 1-Pyrroline-2-carboxylate (rxn27341; gapfilling)
NADP + Saturated-Fatty-Acyl-CoA <=> NADPH + H+ + TRANS-D2-ENOYL-COA (rxn27380; gapfilling)
H2O + TRHL => beta-D-Glucose + alpha-D-Glucose (rxn27381; gapfilling)
alpha-D-Glucose 6-phosphate + UDP-GLUCOSE <=> UDP + H+ + Trehalose 6-phosphate (rxn27383; gapfilling)
S-Adenosyl-L-methionine + tRNA-Holder <=> S-Adenosyl-homocysteine + tRNAs-Containing-N6-Methyladenine (rxn27387; gapfilling)
ATP + 2 CTP + tRNA-precursors <=> 3 PPi + tRNAs-with-CCA (rxn27388; gapfilling)
L-Cysteine + Activated-tRNA <=> L-Serine + tRNA-Containing-Thionucleotide (rxn27391; gapfilling)
ATP + L-Tryptophan + TRP-tRNAs <=> PPi + AMP + 2 H+ + Charged-TRP-tRNAs (rxn27394; gapfilling)
O2 + L-Tryptophan + TETRA-H-BIOPTERIN => 5-HTP + 4alpha-hydroxy-5,6,7,8-tetrahydrobiopterin (rxn27395; gapfilling)
H2O + L-Tryptophan + NAD-P-OR-NOP <=> NH3 + H+ + Indolepyruvate + NADH-P-OR-NOP (rxn27396; gapfilling)
Glycerate + NAD-P-OR-NOP <=> H+ + Tartronate semialdehyde + NADH-P-OR-NOP (rxn27397; gapfilling)
ATP + L-Tyrosine + TYR-tRNAs <=> PPi + AMP + H+ + Charged-TYR-tRNAs (rxn27399; gapfilling)
Cytochromes-B + Red-Ubiquinol-8-Oxidoreductases <=> Cytochromes-B-Reduced + Ox-Ubiquinone-8-Oxidoreductases (rxn27402; gapfilling)
ATP + Calmodulins + Ubiquitins <=> PPi + AMP + UBIQUITINN-CALMODULIN (rxn27403; gapfilling)
ATP + Protein-L-lysine + Ubiquitins <=> PPi + AMP + PROTEIN-N-UBIQUITYL-LYSINE (rxn27404; gapfilling)
UDP-L-ARABINOSE <=> UDP-xylose (rxn27405; gapfilling)
H+ + UDPgalacturonate => CO2 + UDP-L-ARABINOSE (rxn27407; gapfilling)
UDP-GLUCOSE => H2O + UDP-4-oxo-6-deoxy-D-glucose (rxn27408; gapfilling)
UDPglucuronate + Non-Glucur-Glucuronoside-Acceptors <=> UDP + Glucuronosylated-Glucuronoside-Acceptors (rxn27411; gapfilling)
UDP-GLUCOSE <=> UDP-galactose (rxn27412; gapfilling)
Undecaprenyl diphospho N-acetyl-glucosamine + UDP-N-acetyl-beta-D-mannosaminouronate <=> UDP + H+ + Undecaprenyl-diphospho-N-acetylglucosamine-N-acetylmannosaminuronate (rxn27413; gapfilling)
H2O + 2 NAD + UDP-N-acetyl-D-mannosamine <=> 2 NADH + 3 H+ + UDP-N-acetyl-beta-D-mannosaminouronate (rxn27414; gapfilling)
UDP + Red-Thioredoxin => H2O + dUDP + Ox-Thioredoxin (rxn27415; gapfilling)
H2O + UDP-sugar <=> H+ + UMP + Alpha-D-aldose-1-phosphates (rxn27416; gapfilling)
H2O + 2 NAD + UDP-GLUCOSE <=> 2 NADH + 3 H+ + UDPglucuronate (rxn27418; gapfilling)
O2 + RH + Reduced-Flavoproteins <=> H2O + Alcohols + Oxidized-Flavoproteins (rxn27421; gapfilling)
Phosphate + Deoxyuridine <=> Uracil + DEOXY-RIBOSE-1P (rxn27423; gapfilling)
H2O + Uracil + Acceptor <=> 2 H+ + Malonylurea + Donor-H2 (rxn27424; gapfilling)
H2O + Uridine <=> Uracil + RIBOSE (rxn27430; gapfilling)
UTP + Gln-B <=> PPi + URIDYLYL-PROTEIN-PII (rxn27431; gapfilling)
H2O + 2-Oxoglutarate + 5-Acetamidopentanoate <=> L-Glutamate + Acetate + 5-Oxopentanoate (rxn27437; gapfilling)
Chloroethylene + Donor-H2 <=> H+ + Cl- + Ethylene + Acceptor (rxn27439; gapfilling)
H2O + Wax-Esters <=> H+ + Long-Chain-Carboxylates + Long-chain-alcohols (rxn27444; gapfilling)
D-Xylose <=> D-Lyxulose (rxn27445; gapfilling)
D-xylonate => H2O + 2-Dehydro-3-deoxy-D-pentonate (rxn27446; gapfilling)
O2 + Neurosporene + Donor-H2 <=> 2 H2O + Lycopene + Acceptor (rxn27472; gapfilling)
NADP + 2 S-Adenosyl-homocysteine + 2 METHIONINE-SYNTHASE-METHYLCOBALAMIN <=> NADPH + 2 S-Adenosyl-L-methionine + 2 METHIONINE-SYNTHASE-COBALAMIN + Methionine-synthase-cob-I-alamins (rxn27474; gapfilling)
H2O + 2 H+ + Isopentenyldiphosphate + NAD-P-OR-NOP <=> NADH-P-OR-NOP + (E)-4-hydroxy-3-methylbut 2-en-1-yl diphosphate (rxn27475; gapfilling)
H2O + NAD(P) + IPP <=> (E)-4-hydroxy-3-methylbut 2-en-1-yl diphosphate + NAD(P)H (rxn27478; gapfilling)
Sulfite + Ox-Thioredoxin + PAP => 3-phosphoadenylylsulfate + 3 H+ + Red-Thioredoxin (rxn27490; gapfilling)
S-Adenosyl-L-methionine + Reduced-flavodoxins + PYRUVFORMLY-INACTIVE-CPLX <=> L-Methionine + 5'-Deoxyadenosine + Oxidized-flavodoxins + PYRUVFORMLY-CPLX (rxn27492; gapfilling)
H2O + 2,4-Diaminopentanoate + NAD(P) <=> NH3 + H+ + 2-amino-4-ketopentanoate + NAD(P)H (rxn27496; gapfilling)
FADH2 + tiglyl-CoA => FAD + 4 H+ + 2-Methylbutyryl-CoA (rxn27498; gapfilling)
2-Methylbutyryl-CoA + Acceptor <=> Donor-H2 + tiglyl-CoA (rxn27499; gapfilling)
Propionyl-CoA + 3-alpha,7-alpha,12-alpha-trihydroxy-5-beta-cholanoyl-CoA <=> CoA + 3alpha,7alpha,12alpha-Trihydroxy-5beta-24-oxocholestanoyl-CoA (rxn27505; gapfilling)
Malonyl-acyl-carrierprotein- + Palmitoleoyl-ACPs + (Z)-hexadec-11-enoyl-ACP <=> CO2 + ACP + 3-oxo-cis-vaccenoyl-ACPs + (Z)-3-oxooctadec-13-enoyl-ACP (rxn27506; gapfilling)
Octanoyl-ACP + General-Protein-Substrates + OCTANOYL-ACP <=> ACP + Protein-N-6-octanoyl-lysines (rxn27507; gapfilling)
ACYL-COA + a-long-chain-alcohol <=> CoA + Long-Chain-Esters (rxn27508; gapfilling)
Protein + UDP-GLUCOSE <=> UDP + CPD-8540 (rxn27511; gapfilling)
General-Protein-Substrates + UDP-GLUCOSE <=> UDP + CPD-8540 (rxn27512; gapfilling)
GDP-mannose + Lipid-linked-mannosyl-oligos <=> Lipid-linked-13-mannosyl-mannose-oligos (rxn27513; gapfilling)
GUANOSINE_DIPHOSPHATE_FUCOSE + GnGn-GP <=> GDP + 2 H+ + N(4)-{N-acetyl-beta-D-glucosaminyl-(1,2)-alpha-D-mannosyl-(1,3)-[N-acetyl-beta-D-glucosaminyl-(1,2)-alpha-D-mannosyl-(1,6)]-beta-D-mannosyl-(1,4)-N-acetyl-beta-D-glucosaminyl-(1,4)-[alpha-L-fucosyl-(1,3)]-N-acetyl-beta-D-glucosaminyl}asparagine (rxn27514; gapfilling)
NAD + 2 Diphthamide => Nicotinamide + 2 EF-2 N-(ADP-D-ribosyl)diphthamide (rxn27518; gapfilling)
2 S-Adenosyl-L-methionine + 3 S + Protein-6-N-octanoyl-lysine <=> 2 L-Methionine + 2 5'-Deoxyadenosine + Protein-6-N-lipoyl-lysine (rxn27532; gapfilling)
Malonyl-acyl-carrierprotein- + Acetyl-ACP <=> CO2 + Acetoacetyl-ACP + All-ACPs (rxn27545; gapfilling)
Malonyl-acyl-carrierprotein- + Acyl-[acyl-carrier protein] + Saturated-Fatty-Acyl-ACPs <=> CO2 + ACP + 3-Oxoacyl-[acyl-carrier protein] (rxn27546; gapfilling)
MALTOOLIGOSYLTREHALOSE <=> TRHL + CPD-1790 (rxn27554; gapfilling)
CoA + CO + Methylated-corrinoid-Fe-S-Proteins <=> Acetyl-CoA + Co-E-Clth (rxn27672; gapfilling)
FAD + ACYL-COA + Saturated-Fatty-Acyl-CoA <=> FADH2 + D2-ENOYL-COA (rxn27676; gapfilling)
ATP + CoA + Fatty-Acids <=> PPi + AMP + ACYL-COA + Saturated-Fatty-Acyl-CoA (rxn27677; gapfilling)
NAD + Alcohols <=> NADH + H+ + Aldehydes-Or-Ketones (rxn27699; gapfilling)
H2O + NAD(P) + an_aldehyde <=> NAD(P)H + an_acid (rxn27701; gapfilling)
ARCA-MONOMER + PHOSPHO-ARCB717 <=> ARCB-MONOMER + PHOSPHO-ARCA (rxn27705; gapfilling)
ARCA-MONOMER + PHOSPHO-ARCB-HIS <=> ARCB-MONOMER + PHOSPHO-ARCA (rxn27711; gapfilling)
ATP + ARCB-MONOMER <=> ADP + PHOSPHO-ARCB-HIS (rxn27712; gapfilling)
PHOSPHO-ARCB-ASP <=> PHOSPHO-ARCB717 (rxn27713; gapfilling)
PHOSPHO-ARCB-HIS <=> PHOSPHO-ARCB-ASP (rxn27714; gapfilling)
H2O + O2 + L-Arginine => NH3 + H2O2 + 2-Oxo-5-guanidinopentanoate (rxn27715; gapfilling)
ATOC-MONOMER + PHOSPHO-ATOS <=> ATOS-MONOMER + PHOSPHO-ATOC (rxn27726; gapfilling)
BAER-MONOMER + PHOSPHO-BAES <=> BAES-MONOMER + PHOSPHO-BAER (rxn27729; gapfilling)
ATP + BAES-MONOMER <=> ADP + PHOSPHO-BAES (rxn27730; gapfilling)
ATP + BARA-MONOMER <=> ADP + MONOMER0-4210 (rxn27731; gapfilling)
OMPR-MONOMER + PHOSPHO-BARA-HIS <=> BARA-MONOMER + PHOSPHO-OMPR (rxn27732; gapfilling)
BASR-MONOMER + PHOSPHO-BASS <=> BASS-MONOMER + PHOSPHO-BASR (rxn27733; gapfilling)
ATP + BASS-MONOMER <=> ADP + PHOSPHO-BASS (rxn27734; gapfilling)
NADH + H+ + Acetoacetyl-CoA <=> NAD + (R)-3-Hydroxybutanoyl-CoA (rxn27735; gapfilling)
ATP + CO2 + BCCP-dimers <=> ADP + Phosphate + Carboxybiotin-BCCP (rxn27736; gapfilling)
PPi + CDP-1-18:1(9Z)-2-16:0-glycerol => CTP + H+ + 1-(9Z-octadecenoyl)-2-hexadecanoyl-sn-glycero-3-phosphate (rxn27745; gapfilling)
PPi + CDP-1,2-dioctadecenoylglycerol => CTP + H+ + 1,2-(9Z-octadecenoyl)-sn-glycero-3-phosphate (rxn27746; gapfilling)
PHOSPHO-CHEB <=> Phosphate + CHEB-MONOMER (rxn27754; gapfilling)
S-Adenosyl-L-methionine + TAP-GLU <=> S-Adenosyl-homocysteine + TAP-GLUME (rxn27759; gapfilling)
S-Adenosyl-L-methionine + TAR-GLU <=> S-Adenosyl-homocysteine + TAR-GLUME (rxn27760; gapfilling)
S-Adenosyl-L-methionine + TRG-GLU <=> S-Adenosyl-homocysteine + TRG-GLUME (rxn27761; gapfilling)
S-Adenosyl-L-methionine + TSR-GLU <=> S-Adenosyl-homocysteine + TSR-GLUME (rxn27762; gapfilling)
H2O + PHOSPHO-CHEY <=> Phosphate + CHEY-MONOMER (rxn27763; gapfilling)
ATP + CPXA-MONOMER <=> ADP + PHOSPHO-CPXA (rxn27767; gapfilling)
CPXR-MONOMER + PHOSPHO-CPXA <=> CPLX0-7748 + CPXA-MONOMER (rxn27768; gapfilling)
CREB-MONOMER + PHOSPHO-CREC <=> CREC-MONOMER + PHOSPHO-CREB (rxn27769; gapfilling)
ATP + CREC-MONOMER <=> ADP + PHOSPHO-CREC (rxn27770; gapfilling)
ATP + DCUS-MONOMER <=> ADP + PHOSPHO-DCUS-MONOMER (rxn27782; gapfilling)
FeS-Proteins-Reduced + Ox-Demethylmenaquinone-Oxidoreductases <=> FeS-Proteins + Red-Demethylmenaquinol-Oxidoreductases (rxn27830; gapfilling)
Cytochromes-B + Red-Demethylmenaquinol-Oxidoreductases <=> Cytochromes-B-Reduced + Ox-Demethylmenaquinone-Oxidoreductases (rxn27831; gapfilling)
S-Adenosyl-L-methionine + DNA <=> S-Adenosyl-homocysteine + 5-Methylcytosine-DNA (rxn27832; gapfilling)
ATP + ENVZ-MONOMER <=> ADP + PHOSPHO-ENVZ (rxn27848; gapfilling)
H2O + Epoxide <=> glycols + Glycols (rxn27849; gapfilling)
EVGA-MONOMER + PHOSPHO-EVGS <=> EVGS-MONOMER + PHOSPHO-EVGA (rxn27850; gapfilling)
FeS-Proteins-Reduced + Ox-Ubiquinone-8-Oxidoreductases <=> FeS-Proteins + Red-Ubiquinol-8-Oxidoreductases (rxn27854; gapfilling)
H2O + L-Glutamate + NAD(P) <=> NH3 + 2-Oxoglutarate + NAD(P)H (rxn27885; gapfilling)
Glutaryl-CoA + Acceptor <=> CO2 + Crotonyl-CoA + Donor-H2 (rxn27890; gapfilling)
Glycerol-3-phosphate + Acceptor <=> Glycerone-phosphate + Donor-H2 (rxn27905; gapfilling)
HYDG-MONOMER + PHOSPHO-HYDH <=> HYDH-MONOMER + PHOSPHO-HYDG (rxn27934; gapfilling)
ATP + HYDH-MONOMER <=> ADP + PHOSPHO-HYDH (rxn27935; gapfilling)
NAD + D-isocitrate => NADH + CO2 + 2-Oxoglutarate + 3 H+ (rxn27954; gapfilling)
ATP + KDPD-MONOMER <=> ADP + PHOSPHO-KDPD (rxn27958; gapfilling)
H2O + O2 + Amino-Acids-20 <=> NH3 + H2O2 + 2-Oxo-Acids (rxn27961; gapfilling)
O2 + Lathosterol => H2O2 + Provitamin D3 (rxn27971; gapfilling)
L-Malate + Acceptor <=> Oxaloacetate + Donor-H2 (rxn27977; gapfilling)
Phosphate + Maltotetraose <=> Glucose-1-phosphate + CPD-1790 (rxn27981; gapfilling)
H2O + TAP-GLUME <=> Methanol + TAP-GLU (rxn27988; gapfilling)
H2O + TAR-GLUME <=> Methanol + TAR-GLU (rxn27989; gapfilling)
H2O + TRG-GLUME <=> Methanol + TRG-GLU (rxn27990; gapfilling)
H2O + TSR-GLUME <=> Methanol + TSR-GLU (rxn27991; gapfilling)
FeS-Proteins-Reduced + Ox-Menaquinone-8-Oxidoreductases <=> FeS-Proteins + Red-Menaquinol-8-Oxidoreductases (rxn27992; gapfilling)
5-Methyltetrahydrofolate + Oxidized-ferredoxins => 2 H+ + 5-10-Methylenetetrahydrofolate + Reduced-ferredoxins (rxn28000; gapfilling)
NARL-MONOMER + PHOSPHO-NARQ <=> NARQ-MONOMER + PHOSPHO-NARL (rxn28026; gapfilling)
NARL-MONOMER + PHOSPHO-NARX <=> NARX-MONOMER + PHOSPHO-NARL (rxn28027; gapfilling)
NARP-MONOMER + PHOSPHO-NARQ <=> NARQ-MONOMER + PHOSPHO-NARP (rxn28028; gapfilling)
NARP-MONOMER + PHOSPHO-NARX <=> NARX-MONOMER + PHOSPHO-NARP (rxn28029; gapfilling)
ATP + NARQ-MONOMER <=> ADP + PHOSPHO-NARQ (rxn28030; gapfilling)
ATP + NARX-MONOMER <=> ADP + PHOSPHO-NARX (rxn28031; gapfilling)
H2O + NO + Cytochromes-C <=> 2 H+ + Nitrite + Cytochromes-C-Reduced (rxn28032; gapfilling)
H2O + N2 + Acceptor <=> Nitrous oxide + Donor-H2 (rxn28033; gapfilling)
H2O + PROTEIN-NRIP <=> Phosphate + GLNG-CPLX (rxn28038; gapfilling)
ATP + PROTEIN-NRII <=> ADP + PROTEIN-NRIIP (rxn28039; gapfilling)
GLNG-CPLX + PROTEIN-NRIIP <=> PROTEIN-NRII + PROTEIN-NRIP (rxn28040; gapfilling)
PYRUVFORMLY-CPLX <=> PYRUVFORMLY-INACTIVE-CPLX (rxn28058; gapfilling)
PHOB-MONOMER + PHOSPHO-CREC <=> CREC-CPLX + PHOSPHO-PHOB (rxn28062; gapfilling)
PHOB-MONOMER + PHOSPHO-PHOR <=> PHOR-MONOMER + PHOSPHO-PHOB (rxn28063; gapfilling)
PHOP-MONOMER + PHOSPHO-PHOQ <=> PHOQ-MONOMER + PHOSPHO-PHOP (rxn28064; gapfilling)
ATP + PHOQ-MONOMER <=> ADP + PHOSPHO-PHOQ (rxn28065; gapfilling)
ATP + PHOR-MONOMER <=> ADP + PHOSPHO-PHOR (rxn28066; gapfilling)
Glycerol-3-phosphate + CDP-1-18:1(9Z)-2-16:0-glycerol => CMP + H+ + phosphatidylglycerophosphate (1-18:1(9Z), 2-16:1) (rxn28070; gapfilling)
H2O + Lecithin <=> Carboxylates + 1-Acylglycero-Phosphocholines (rxn28077; gapfilling)
2-Oxo-Acids <=> CO2 + Aldehydes (rxn28117; gapfilling)
H2O + Pyruvate + Ubiquinone-8 => CO2 + Acetate + ubiquinol(8) (rxn28122; gapfilling)
ACYL-COA + PD01520 <=> MONOMER-51 (rxn28125; gapfilling)
D-fructose-1-phosphate + PC00061 <=> CPLX-127 (rxn28126; gapfilling)
beta-D-Fructose 1,6-bisphosphate + PC00061 <=> CPLX-128 (rxn28127; gapfilling)
beta D-Galactose + PD03028 <=> MONOMER-52 (rxn28128; gapfilling)
beta D-Galactose + PD00261 <=> MONOMER-53 (rxn28129; gapfilling)
Glycerol-3-phosphate + PD03576 <=> MONOMER-54 (rxn28130; gapfilling)
GLCN + PD03585 <=> MONOMER-55 (rxn28131; gapfilling)
RIBOSE + PD03867 <=> MONOMER-60 (rxn28132; gapfilling)
4-methylthio 2-oxobutyrate + Amino-Acids-20 <=> L-Methionine + Keto-Acid (rxn28133; gapfilling)
ATP + Amylotriose + PD00237 <=> MONOMER0-158 (rxn28134; gapfilling)
allolactose + PD00763 <=> MONOMER0-159 (rxn28135; gapfilling)